Reactions and enzymes of one metabolic pathway
1. phenylacetyl-CoA + H2O + 2 quinone = phenylglyoxylyl-CoA + 2 quinol
   enzyme: phenylacetyl-CoA dehydrogenase (EC 1.17.5.1)
   note: natural substrates
   ids: KEGG R07222; MetaCyc 1.17.5.1-RXN; BRENDA BR48030
2. ATP + phenylacetate + CoA = AMP + diphosphate + phenylacetyl-CoA
   enzyme: medium-chain acyl-CoA ligase (EC 6.2.1.2) [Homo sapiens ACSM2A, ACSM2B, ACSF2, ACSL3, ACSL6, ACSM1, ACSM3, ACSM4, ACSM5, ACSM6; Mus musculus Acsf2, Acsl3, Acsl6, Acsm1, Acsm2, Acsm3, Acsm4, Acsm5; Arabidopsis thaliana AAE11, AAE7]; 4-hydroxybenzoate-CoA ligase (EC 6.2.1.27) [Arabidopsis thaliana 4CLL6]; phenylacetate-CoA ligase (EC 6.2.1.30) [Escherichia coli K-12 paaK]
   note: natural substrates
   ids: KEGG R02539; MetaCyc RXN-10819; SABIO-RK 2458; BRENDA BR48383
3. phenylglyoxylyl-CoA + H2O = phenylglyoxylate + CoA
   enzyme: phenylacetyl-CoA hydrolase (EC 3.1.2.25)
   note: natural substrates
   ids: KEGG R07294; MetaCyc 3.1.2.25-RXN; BRENDA BR48149
4. phenylglyoxylate + NAD+ + CoA = benzoyl-S-CoA + CO2 + NADH + H+
   enzyme: phenylglyoxylate dehydrogenase (acylating) (EC 1.2.1.58)
   note: natural substrates
   ids: KEGG R02450; MetaCyc 1.2.1.58-RXN; BRENDA BR1124
Gene names in square brackets are Swiss-Prot proteins with that EC number.

Pathway: phenylacetate degradation II (anaerobic) (MetaCyc pathway; reactions matched in BKMS-react)